pterostilbene (part 1 of 2)
Homo sapiens, Comparative Toxicogenomics Database, MeSH C107773

Pterostilbene results in increased expression of mRNA:
- CXCL3, DDIT3, FUT1, GDF15, HMOX1, HNRNPM, HSPA9, ITGB8, SARS1, SOD2 (PMID 22450950)
- ACADM, CYCS, KLF2, PDK4, PPARGC1A (PMID 26443543)
- CAT, GPX1, HSPA5, NQO1 (PMID 25341683)
- BAX, CASP3, TP53 (PMID 20152895)
- DHRS2, NQO2 (PMID 24936659)
- CAMP (PMID 24039193)
- CYP2B6 (PMID 30394306)

Pterostilbene results in increased expression of protein:
- BAK1, CDKN1A, CDKN1B (PMID 23313376)
- BAX, CASP9 (PMID 20152895)
- CYCS, DIABLO (PMID 22450950)
- DDIT3, HSPA5 (PMID 25341683)
- DHRS2, NQO2 (PMID 24936659)
- HMOX1, NQO1 (PMID 31139082)
- CAMP (PMID 24039193)
- CDH1 (PMID 23921149)
- CYP1A1 (PMID 31004704)
- ESR1 (PMID 27159275)
- KLF2 (PMID 26443543)
- SOD1 (PMID 25111660)

Pterostilbene results in decreased expression of protein:
- HSPE1, PGAM1, PSME3, RPS12, TPT1 (PMID 24936659)
- BCL2L1, MCL1 (PMID 23313376)
- CCND1, MYC (PMID 19549798)
- BCL2 (PMID 20152895)
- SNAI1 (PMID 23921149)
- TERT (PMID 26459286)

Pterostilbene results in decreased activity of protein:
- UGT1A1, UGT1A3, UGT1A6, UGT1A8, UGT1A9, UGT2B15, UGT2B4, UGT2B7 (PMID 31812603)
- CYP1A2, CYP2C19 (PMID 30394306)
- MMP9 (PMID 19617202)
- STAT3 (PMID 23313376)

Pterostilbene results in decreased expression of mRNA:
- AKT1, AMACR, BCL2, MMP9 (PMID 20152895)
- CYP1A1, ITGB8, ZBED1, ZNF488 (PMID 22450950)
- GSR (PMID 25341683)
- LDLR (PMID 22153697)
- TERT (PMID 26459286)

Pterostilbene results in increased phosphorylation of protein:
- HDAC5, MAPK7, PRKAA1, STK11 (PMID 26443543)
- EIF2A, EIF2AK3, NFE2L2 (PMID 25341683)
- AKT1 (PMID 31139082)

Pterostilbene results in increased activity of protein:
- CASP4, CASP9 (PMID 25341683)
- AHR (PMID 28279696)
- CASP3 (PMID 20152895)
- SOD2 (PMID 22450950)

Pterostilbene results in decreased phosphorylation of protein:
- MAPK1, MAPK3, STAT3 (PMID 26138072)
- JAK2 (PMID 23313376)

Pterostilbene affects the localization of protein:
- CYCS, DIABLO (PMID 22572619)
- NFE2L2 (PMID 31139082)

Pterostilbene results in increased cleavage of protein:
- CASP3 (PMID 23313376)

Pterostilbene binds to protein:
- NR1I2 (PMID 30394306)

Pterostilbene results in increased expression of protein modified form:
- PARP1 (PMID 19549798)

Pterostilbene results in decreased expression of protein modified form:
- STAT3 (PMID 22450950)

Interactions in context:
- 2-methyl-2H-pyrazole-3-carboxylic acid (2-methyl-4-o-tolylazophenyl)amide inhibits the reaction [pterostilbene results in increased activity of AHR protein] (PMID 31004704)
- pterostilbene inhibits the reaction [Tetrachlorodibenzodioxin results in increased activity of AHR protein] (PMID 28279696)
- pterostilbene results in decreased phosphorylation of and results in decreased activity of AKT1 protein (PMID 24154491)
- pterostilbene inhibits the reaction [[TNF protein co-treated with IFNG protein co-treated with lipopolysaccharide, Escherichia coli O111 B4] results in increased expression of ATF2 protein modified form] (PMID 19549798)
- pterostilbene inhibits the reaction [Ethanol results in decreased expression of ATG5 protein] (PMID 34405320)
- SESN2 protein promotes the reaction [pterostilbene inhibits the reaction [Ethanol results in decreased expression of ATG5 protein]] (PMID 34405320)
- ATG7 protein promotes the reaction [pterostilbene inhibits the reaction [Ethanol results in increased expression of CCN1 protein]] (PMID 34405320)
- pterostilbene inhibits the reaction [sodium arsenite results in increased expression of BAD protein] (PMID 31139082)
- BAX protein affects the susceptibility to pterostilbene (PMID 22572619)
- pterostilbene inhibits the reaction [sodium arsenite results in increased expression of BAX protein] (PMID 31139082)
- [pterostilbene co-treated with Quercetin] results in decreased expression of BCL2 protein (PMID 18852136)
- pterostilbene inhibits the reaction [sodium arsenite results in decreased expression of BCL2 protein] (PMID 31139082)
- RELA protein affects the reaction [[pterostilbene co-treated with Quercetin] results in decreased expression of BCL2 protein] (PMID 18852136)
- pterostilbene inhibits the reaction [sodium arsenite results in decreased expression of BCL2L1 protein] (PMID 31139082)
- BECN1 protein promotes the reaction [pterostilbene inhibits the reaction [Ethanol results in increased expression of CCN1 protein]] (PMID 34405320)
- pterostilbene inhibits the reaction [Ethanol results in decreased expression of BECN1 protein] (PMID 34405320)
- SESN2 protein promotes the reaction [pterostilbene inhibits the reaction [Ethanol results in decreased expression of BECN1 protein]] (PMID 34405320)
- calcipotriene promotes the reaction [pterostilbene results in increased expression of CAMP mRNA] (PMID 24039193)
- Calcitriol promotes the reaction [pterostilbene results in increased expression of CAMP mRNA] (PMID 24039193)
- Calcitriol promotes the reaction [pterostilbene results in increased expression of CAMP protein] (PMID 24039193)
- paricalcitol promotes the reaction [pterostilbene results in increased expression of CAMP mRNA] (PMID 24039193)
- pterostilbene promotes the reaction [Calcitriol results in increased expression of CAMP mRNA] (PMID 24039193)
- pterostilbene promotes the reaction [Calcitriol results in increased expression of CAMP protein] (PMID 24039193)
- pterostilbene inhibits the reaction [Ethanol results in increased expression of CASP1 protein] (PMID 34474091)
- RIPK3 protein inhibits the reaction [pterostilbene inhibits the reaction [Ethanol results in increased expression of CASP1 protein]] (PMID 34474091)
- 2-tert-butylhydroquinone inhibits the reaction [pterostilbene results in increased activity of CASP3 protein] (PMID 25341683)
- Acetylcysteine inhibits the reaction [pterostilbene results in increased activity of CASP3 protein] (PMID 25341683)
- Buthionine Sulfoximine promotes the reaction [pterostilbene results in increased activity of CASP3 protein] (PMID 25341683)
- CAT protein inhibits the reaction [pterostilbene results in increased activity of CASP3 protein] (PMID 25341683)
- pterostilbene inhibits the reaction [Pyruvaldehyde results in increased cleavage of CASP3 protein] (PMID 33930484)
- pterostilbene inhibits the reaction [sodium arsenite results in increased expression of CASP3 protein] (PMID 31139082)
- Thapsigargin promotes the reaction [pterostilbene results in increased activity of CASP3 protein] (PMID 25341683)
- 2-tert-butylhydroquinone inhibits the reaction [pterostilbene results in increased activity of CASP4 protein] (PMID 25341683)
- Acetylcysteine inhibits the reaction [pterostilbene results in increased activity of CASP4 protein] (PMID 25341683)
- Buthionine Sulfoximine promotes the reaction [pterostilbene results in increased activity of CASP4 protein] (PMID 25341683)
- CAT protein inhibits the reaction [pterostilbene results in increased activity of CASP4 protein] (PMID 25341683)
- Thapsigargin promotes the reaction [pterostilbene results in increased activity of CASP4 protein] (PMID 25341683)
- pterostilbene inhibits the reaction [Pyruvaldehyde results in increased cleavage of CASP7 protein] (PMID 33930484)
- pterostilbene inhibits the reaction [Pyruvaldehyde results in increased cleavage of CASP9 protein] (PMID 33930484)
- Thapsigargin promotes the reaction [pterostilbene results in increased activity of CASP9 protein] (PMID 25341683)
- CAT protein inhibits the reaction [pterostilbene results in increased expression of DDIT3 protein] (PMID 25341683)
- CAT protein inhibits the reaction [pterostilbene results in increased expression of GPX1 mRNA] (PMID 25341683)
- CAT protein inhibits the reaction [pterostilbene results in increased expression of HSPA5 protein] (PMID 25341683)
- CAT protein inhibits the reaction [pterostilbene results in increased expression of NQO1 mRNA] (PMID 25341683)
- CAT protein inhibits the reaction [pterostilbene results in increased phosphorylation of EIF2AK3 protein] (PMID 25341683)
- CAT protein inhibits the reaction [pterostilbene results in increased phosphorylation of NFE2L2 protein] (PMID 25341683)
- pterostilbene inhibits the reaction [Ethanol results in decreased activity of CAT protein] (PMID 34474091)
- RIPK3 protein inhibits the reaction [pterostilbene inhibits the reaction [Ethanol results in decreased activity of CAT protein]] (PMID 34474091)
- 3-methyladenine inhibits the reaction [pterostilbene inhibits the reaction [Ethanol results in increased expression of CCN1 protein]] (PMID 34405320)
- Ammonium Chloride inhibits the reaction [pterostilbene inhibits the reaction [Ethanol results in increased expression of CCN1 protein]] (PMID 34405320)
- CCN1 protein inhibits the reaction [pterostilbene inhibits the reaction [Ethanol results in increased expression of CDKN1A protein]] (PMID 34405320)
- CCN1 protein inhibits the reaction [pterostilbene inhibits the reaction [Ethanol results in increased expression of CDKN2A protein]] (PMID 34405320)
- CCN1 protein inhibits the reaction [pterostilbene inhibits the reaction [Ethanol results in increased expression of H2AX protein modified form]] (PMID 34405320)
- CCN1 protein inhibits the reaction [pterostilbene inhibits the reaction [Ethanol results in increased expression of HMGA1 protein]] (PMID 34405320)
- Chloroquine inhibits the reaction [pterostilbene inhibits the reaction [Ethanol results in increased expression of CCN1 protein]] (PMID 34405320)
- pterostilbene inhibits the reaction [Ethanol results in increased expression of CCN1 protein] (PMID 34405320)
- pterostilbene inhibits the reaction [Ethanol results in increased expression of CDKN1A protein] (PMID 34405320)
- SESN2 protein promotes the reaction [pterostilbene inhibits the reaction [Ethanol results in decreased expression of CDKN1A protein]] (PMID 34405320)
- pterostilbene inhibits the reaction [Ethanol results in increased expression of CDKN2A protein] (PMID 34405320)
- SESN2 protein promotes the reaction [pterostilbene inhibits the reaction [Ethanol results in decreased expression of CDKN2A protein]] (PMID 34405320)
- [Resveratrol co-treated with pterostilbene co-treated with Quercetin co-treated with tocotrienol, delta co-treated with Niacin] results in decreased expression of CRP protein (PMID 24319627)
- 2-methyl-2H-pyrazole-3-carboxylic acid (2-methyl-4-o-tolylazophenyl)amide inhibits the reaction [pterostilbene results in increased expression of CYP1A1 protein] (PMID 31004704)
- 2-tert-butylhydroquinone inhibits the reaction [pterostilbene results in increased expression of DDIT3 protein] (PMID 25341683)
- Acetylcysteine inhibits the reaction [pterostilbene results in increased expression of DDIT3 protein] (PMID 25341683)
- Buthionine Sulfoximine promotes the reaction [pterostilbene results in increased expression of DDIT3 protein] (PMID 25341683)
- Thapsigargin promotes the reaction [pterostilbene results in increased expression of DDIT3 protein] (PMID 25341683)
- [Resveratrol co-treated with pterostilbene] results in decreased expression of DNMT1 mRNA (PMID 26459286)
- [Resveratrol co-treated with pterostilbene] results in decreased expression of DNMT3A mRNA (PMID 26459286)
- pterostilbene promotes the reaction [Resveratrol results in decreased expression of DNMT3B mRNA] (PMID 26459286)
- pterostilbene inhibits the reaction [Tetradecanoylphorbol Acetate results in increased expression of EGF protein] (PMID 19447859)
- pterostilbene inhibits the reaction [Tetradecanoylphorbol Acetate results in increased expression of EGFR protein] (PMID 19447859)
- 2-tert-butylhydroquinone inhibits the reaction [pterostilbene results in increased phosphorylation of EIF2AK3 protein] (PMID 25341683)
- Acetylcysteine inhibits the reaction [pterostilbene results in increased phosphorylation of EIF2AK3 protein] (PMID 25341683)
- Buthionine Sulfoximine promotes the reaction [pterostilbene results in increased phosphorylation of EIF2AK3 protein] (PMID 25341683)
- Thapsigargin promotes the reaction [pterostilbene results in increased phosphorylation of EIF2AK3 protein] (PMID 25341683)
- pterostilbene inhibits the reaction [[TNF protein co-treated with IFNG protein co-treated with lipopolysaccharide, Escherichia coli O111 B4] results in increased expression of ELK1 protein modified form] (PMID 19549798)
- [Resveratrol co-treated with pterostilbene] results in increased expression of ESR1 mRNA (PMID 27159275)
- [Resveratrol co-treated with pterostilbene] results in increased expression of ESR1 protein (PMID 27159275)
- pterostilbene inhibits the reaction [Pyruvaldehyde results in decreased expression of GLO1 protein] (PMID 33930484)
- Acetylcysteine inhibits the reaction [pterostilbene results in increased expression of GPX1 mRNA] (PMID 25341683)
- Buthionine Sulfoximine promotes the reaction [pterostilbene results in increased expression of GPX1 mRNA] (PMID 25341683)
- pterostilbene inhibits the reaction [Ethanol results in increased expression of H2AX protein modified form] (PMID 34405320)
- [Resveratrol co-treated with pterostilbene] results in decreased expression of H2AX protein modified form (PMID 26459286)
- SESN2 protein promotes the reaction [pterostilbene inhibits the reaction [Ethanol results in decreased expression of H2AX protein modified form]] (PMID 34405320)
- HDAC5 protein affects the reaction [pterostilbene results in increased expression of SOD2 mRNA] (PMID 26443543)
- PRKAA1 protein affects the reaction [pterostilbene results in increased phosphorylation of HDAC5 protein] (PMID 26443543)
- pterostilbene inhibits the reaction [HDAC5 protein binds to SOD2 promoter] (PMID 26443543)
- pterostilbene inhibits the reaction [Ethanol results in increased expression of and results in increased secretion of HMGA1 protein] (PMID 34474091)
- pterostilbene inhibits the reaction [Ethanol results in increased expression of HMGA1 protein] (PMID 34405320)
- SESN2 protein promotes the reaction [pterostilbene inhibits the reaction [Ethanol results in decreased expression of HMGA1 protein]] (PMID 34405320)
- NFATC4 protein inhibits the reaction [pterostilbene inhibits the reaction [Ethanol results in increased secretion of HMGB1 protein]] (PMID 34474091)
- [pterostilbene co-treated with kaempferol] results in increased expression of HMOX1 mRNA (PMID 25111660)
- pterostilbene inhibits the reaction [Ethanol results in decreased expression of HMOX1 protein] (PMID 34474091)
- pterostilbene inhibits the reaction [Pyruvaldehyde results in decreased expression of HMOX1 mRNA] (PMID 33930484)
- pterostilbene inhibits the reaction [Pyruvaldehyde results in decreased expression of HMOX1 protein] (PMID 33930484)
- RIPK3 protein inhibits the reaction [pterostilbene inhibits the reaction [Ethanol results in decreased expression of HMOX1 protein]] (PMID 34474091)
- 2-tert-butylhydroquinone inhibits the reaction [pterostilbene results in increased expression of HSPA5 protein] (PMID 25341683)
- Acetylcysteine inhibits the reaction [pterostilbene results in increased expression of HSPA5 protein] (PMID 25341683)
- Buthionine Sulfoximine promotes the reaction [pterostilbene results in increased expression of HSPA5 protein] (PMID 25341683)
- Thapsigargin promotes the reaction [pterostilbene results in increased expression of HSPA5 protein] (PMID 25341683)
- MAPK14 protein affects the reaction [pterostilbene inhibits the reaction [[TNF protein co-treated with IFNG protein co-treated with lipopolysaccharide, Escherichia coli O111 B4] results in increased expression of NOS2 protein]] (PMID 19549798)
- MAPK14 protein affects the reaction [pterostilbene inhibits the reaction [[TNF protein co-treated with IFNG protein co-treated with lipopolysaccharide, Escherichia coli O111 B4] results in increased expression of PTGS2 protein]] (PMID 19549798)
- pterostilbene inhibits the reaction [Ethanol results in increased expression of IFNG protein] (PMID 34474091)
- pterostilbene inhibits the reaction [[Lipopolysaccharides co-treated with IFNG protein] results in increased abundance of Nitric Oxide] (PMID 22698256)
- pterostilbene inhibits the reaction [[TNF protein co-treated with IFNG protein co-treated with lipopolysaccharide, Escherichia coli O111 B4] results in increased expression of IL1B mRNA] (PMID 19549798)
- pterostilbene inhibits the reaction [[TNF protein co-treated with IFNG protein co-treated with lipopolysaccharide, Escherichia coli O111 B4] results in increased expression of NOS2 mRNA] (PMID 19549798)
- pterostilbene inhibits the reaction [[TNF protein co-treated with IFNG protein co-treated with lipopolysaccharide, Escherichia coli O111 B4] results in increased expression of NOS2 protein] (PMID 19549798)
- pterostilbene inhibits the reaction [[TNF protein co-treated with IFNG protein co-treated with lipopolysaccharide, Escherichia coli O111 B4] results in increased expression of PTGS2 mRNA] (PMID 19549798)
- pterostilbene inhibits the reaction [[TNF protein co-treated with IFNG protein co-treated with lipopolysaccharide, Escherichia coli O111 B4] results in increased expression of PTGS2 protein] (PMID 19549798)
- pterostilbene inhibits the reaction [Ethanol results in increased expression of IL18 protein] (PMID 34474091)
- RIPK3 protein inhibits the reaction [pterostilbene inhibits the reaction [Ethanol results in increased expression of IL18 protein]] (PMID 34474091)
- NFATC4 protein inhibits the reaction [pterostilbene inhibits the reaction [Ethanol results in increased secretion of IL1A protein]] (PMID 34474091)
- pterostilbene inhibits the reaction [Ethanol results in increased expression of and results in increased secretion of IL1A protein] (PMID 34474091)
- pterostilbene inhibits the reaction [Ethanol results in increased expression of IL1B protein] (PMID 34474091)
- RIPK3 protein inhibits the reaction [pterostilbene inhibits the reaction [Ethanol results in increased expression of IL1B protein]] (PMID 34474091)
- pterostilbene inhibits the reaction [Ethanol results in increased expression of IL6 mRNA] (PMID 34474091)
- pterostilbene inhibits the reaction [Ethanol results in increased secretion of IL6 protein] (PMID 34474091)
- RIPK3 protein inhibits the reaction [pterostilbene inhibits the reaction [Ethanol results in increased expression of IL6 mRNA]] (PMID 34474091)
- MAPK7 protein affects the reaction [pterostilbene results in increased expression of KLF2 mRNA] (PMID 26443543)
- pterostilbene promotes the reaction [KLF2 protein binds to SOD2 promoter] (PMID 26443543)
- pterostilbene inhibits the reaction [Ethanol results in decreased expression of LAMP1 protein] (PMID 34405320)
- pterostilbene inhibits the reaction [Ethanol results in decreased expression of MAP1LC3B protein] (PMID 34405320)
- SESN2 protein promotes the reaction [pterostilbene inhibits the reaction [Ethanol results in decreased expression of MAP1LC3B protein]] (PMID 34405320)
- 2-(2-amino-3-methoxyphenyl)-4H-1-benzopyran-4-one inhibits the reaction [pterostilbene results in increased phosphorylation of MAPK1 protein] (PMID 26138072)
- pterostilbene inhibits the reaction [Tetradecanoylphorbol Acetate results in increased phosphorylation of MAPK1 protein] (PMID 19447859)
- pterostilbene results in increased phosphorylation of and results in increased activity of MAPK1 protein (PMID 24154491)
- 2-(2-amino-3-methoxyphenyl)-4H-1-benzopyran-4-one inhibits the reaction [pterostilbene results in increased phosphorylation of MAPK3 protein] (PMID 26138072)
- pterostilbene inhibits the reaction [Tetradecanoylphorbol Acetate results in increased phosphorylation of MAPK3 protein] (PMID 19447859)
- pterostilbene results in increased phosphorylation of and results in increased activity of MAPK3 protein (PMID 24154491)
- MAPK7 protein affects the reaction [pterostilbene results in increased expression of SOD2 mRNA] (PMID 26443543)
- PRKAA1 protein affects the reaction [pterostilbene results in increased phosphorylation of MAPK7 protein] (PMID 26443543)
- pterostilbene inhibits the reaction [Tetradecanoylphorbol Acetate results in increased phosphorylation of MAPK8 protein] (PMID 19447859)
- pterostilbene results in decreased phosphorylation of and results in decreased activity of MAPK8 protein (PMID 24154491)
- pterostilbene inhibits the reaction [Tetradecanoylphorbol Acetate results in increased phosphorylation of MAPK9 protein] (PMID 19447859)
- pterostilbene results in decreased phosphorylation of and results in decreased activity of MAPK9 protein (PMID 24154491)
- pterostilbene inhibits the reaction [Ethanol results in increased phosphorylation of MLKL protein] (PMID 34474091)
- pterostilbene inhibits the reaction [Tetradecanoylphorbol Acetate results in increased expression of and results in increased activity of MMP9 protein] (PMID 19447859)
- pterostilbene inhibits the reaction [Tetradecanoylphorbol Acetate results in increased expression of MMP9 mRNA] (PMID 19447859)
- NFATC4 protein inhibits the reaction [pterostilbene inhibits the reaction [Ethanol results in increased expression of RIPK1 protein]] (PMID 34474091)
- NFATC4 protein inhibits the reaction [pterostilbene inhibits the reaction [Ethanol results in increased expression of RIPK3 mRNA]] (PMID 34474091)
- pterostilbene inhibits the reaction [Ethanol results in increased expression of and results in increased acetylation of NFATC4 protein] (PMID 34474091)
- SIRT2 protein affects the reaction [pterostilbene inhibits the reaction [Ethanol results in increased expression of and results in increased acetylation of NFATC4 protein]] (PMID 34474091)
- SIRT2 protein affects the reaction [pterostilbene inhibits the reaction [Ethanol results in increased expression of NFATC4 protein]] (PMID 34474091)
- 2-tert-butylhydroquinone promotes the reaction [pterostilbene results in increased phosphorylation of NFE2L2 protein] (PMID 25341683)
- Acetylcysteine inhibits the reaction [pterostilbene results in increased phosphorylation of NFE2L2 protein] (PMID 25341683)
- Buthionine Sulfoximine promotes the reaction [pterostilbene results in increased phosphorylation of NFE2L2 protein] (PMID 25341683)
- pterostilbene inhibits the reaction [Ethanol results in decreased expression of NFE2L2 protein] (PMID 34474091)
- pterostilbene inhibits the reaction [Pyruvaldehyde affects the localization of NFE2L2 protein] (PMID 33930484)
- RIPK3 protein inhibits the reaction [pterostilbene inhibits the reaction [Ethanol results in decreased expression of NFE2L2 protein]] (PMID 34474091)
- [pterostilbene co-treated with Quercetin] results in decreased activity of [NFKB1 protein binds to RELA protein] (PMID 18852136)
- [pterostilbene co-treated with Quercetin] results in decreased degradation of NFKBIA protein (PMID 18852136)
- [pterostilbene co-treated with Quercetin] results in decreased phosphorylation of NFKBIA protein (PMID 18852136)
- pterostilbene inhibits the reaction [Ethanol results in increased expression of NLRP3 protein] (PMID 34474091)
- RIPK3 protein inhibits the reaction [pterostilbene inhibits the reaction [Ethanol results in increased expression of NLRP3 protein]] (PMID 34474091)
- Acetylcysteine inhibits the reaction [pterostilbene results in increased expression of NQO1 mRNA] (PMID 25341683)
- Buthionine Sulfoximine promotes the reaction [pterostilbene results in increased expression of NQO1 mRNA] (PMID 25341683)
- [pterostilbene co-treated with kaempferol] results in increased expression of NQO1 protein (PMID 25111660)
- [pterostilbene co-treated with Quercetin] results in increased expression of NQO1 protein (PMID 25111660)
- pterostilbene inhibits the reaction [Ethanol results in decreased expression of NQO1 protein] (PMID 34474091)
